Litaf (MGI:MGI:1929512)
Organism: Mus musculus
Type: Gene Ontology causal activity model

Annotated activities:
- Litaf acts causally upstream of or within cellular response to lipopolysaccharide [mutant phenotype: PMID 16954198]
- Litaf acts causally upstream of or within response to lipopolysaccharide [mutant phenotype: PMID 22160695]
- Litaf acts causally upstream of or within regulation of cytokine production [mutant phenotype: PMID 16954198]
- Litaf acts causally upstream of or within negative regulation of non-canonical NF-kappaB signal transduction [mutant phenotype: PMID 12914755]
- Litaf has protein binding; input Nedd4 [physical interaction: PMID 11042109]
Other statements:
- Litaf (located in lysosomal membrane) [sequence orthology: PMID 11274176]